Curated chemical-gene interactions, Comparative Toxicogenomics Database
Organism: Rattus norvegicus

The compound results in decreased expression of mRNA:
- Ifng, Il6, Tnf (PMID 11043609)

The compound results in increased expression of protein:
- Casp3, Nos2 (PMID 30276927)

The compound results in decreased expression of protein:
- Crh (PMID 9625448)
- Pomc (PMID 14694204)

The compound results in decreased secretion of protein:
- Alb (PMID 30276927)

The compound results in decreased activity of protein:
- Cat (PMID 30276927)

The compound results in decreased expression of protein modified form:
- Pomc (PMID 9625448)

The compound results in increased activity of protein:
- Tat (PMID 14694204)

The compound results in increased expression of mRNA:
- Tat (PMID 15784656)

Interactions in context:
- the compound inhibits the reaction [Freund's Adjuvant results in increased expression of AKR1B7 mRNA] (PMID 21149847)
- montelukast inhibits the reaction [the compound results in decreased secretion of ALB protein] (PMID 30276927)
- montelukast inhibits the reaction [the compound results in increased expression of CASP3 protein] (PMID 30276927)
- montelukast inhibits the reaction [the compound results in decreased activity of CAT protein] (PMID 30276927)
- [the compound co-treated with pirfenidone] inhibits the reaction [Paraquat results in decreased activity of CAT protein] (PMID 28921394)
- sairei-to inhibits the reaction [the compound results in decreased expression of CRH protein] (PMID 9625448)
- the compound inhibits the reaction [Freund's Adjuvant results in decreased expression of CYP2C19 mRNA] (PMID 21149847)
- the compound inhibits the reaction [Amiodarone results in decreased expression of IFNG protein] (PMID 34590760)
- the compound inhibits the reaction [Trinitrobenzenesulfonic Acid results in increased expression of IL1B protein] (PMID 22119283)
- the compound inhibits the reaction [Amiodarone results in increased expression of IL4 protein] (PMID 34590760)
- the compound inhibits the reaction [Amiodarone results in increased expression of IL6 protein] (PMID 34590760)
- the compound inhibits the reaction [Amiodarone results in increased phosphorylation of JUN protein] (PMID 34590760)
- the compound inhibits the reaction [Amiodarone results in increased phosphorylation of MAPK1 protein] (PMID 34590760)
- the compound inhibits the reaction [Amiodarone results in increased phosphorylation of MAPK14 protein] (PMID 34590760)
- the compound inhibits the reaction [Amiodarone results in increased phosphorylation of MAPK3 protein] (PMID 34590760)
- pirfenidone promotes the reaction [the compound inhibits the reaction [Paraquat results in increased expression of MMP2 mRNA]] (PMID 28921394)
- the compound inhibits the reaction [Paraquat results in increased expression of MMP2 mRNA] (PMID 28921394)
- the compound inhibits the reaction [Trinitrobenzenesulfonic Acid results in increased activity of and results in increased cleavage of MMP9 protein] (PMID 22119283)
- the compound inhibits the reaction [Trinitrobenzenesulfonic Acid results in increased activity of MPO protein] (PMID 22119283)
- montelukast inhibits the reaction [the compound results in increased expression of NOS2 protein] (PMID 30276927)
- sairei-to inhibits the reaction [the compound results in decreased expression of POMC protein modified form] (PMID 9625448)
- the compound inhibits the reaction [Acetylcholine results in increased phosphorylation of PPP1R14A protein] (PMID 18577381)
- the compound inhibits the reaction [Freund's Adjuvant results in increased expression of PRLR mRNA] (PMID 21149847)
- the compound inhibits the reaction [Freund's Adjuvant results in decreased expression of RDH2 mRNA] (PMID 21149847)
- the compound inhibits the reaction [Freund's Adjuvant results in increased expression of RGS4 mRNA] (PMID 21149847)
- the compound inhibits the reaction [[Antigens, Bacterial co-treated with Allergens] results in increased expression of and results in increased activity of RHOA protein] (PMID 18391481)
- the compound inhibits the reaction [[[Antigens, Bacterial co-treated with Allergens] results in increased expression of and results in increased activity of RHOA protein] which results in increased susceptibility to Acetylcholine] (PMID 18391481)
- the compound inhibits the reaction [[Antigens, Bacterial co-treated with Allergens] results in increased expression of RHOA mRNA] (PMID 18391481)
- the compound inhibits the reaction [Freund's Adjuvant results in increased expression of SCG2 mRNA] (PMID 21149847)
- the compound inhibits the reaction [Freund's Adjuvant results in decreased expression of SLC22A8 mRNA] (PMID 21149847)
- the compound inhibits the reaction [Freund's Adjuvant results in increased expression of SULT2A2 mRNA] (PMID 21149847)
- (3b,5b,7a,12a)-7,12-dihydroxy-3-(2-((4-((11b,17b)-17-hydroxy-3-oxo-17-prop-1-ynylestra-4,9-dien-11-yl) phenyl)(methyl)amino)ethoxy)cholan-24-oic acid inhibits the reaction [the compound results in increased activity of TAT protein] (PMID 15784656)
- (3b,5b,7a,12a)-7,12-dihydroxy-3-(2-((4-((11b,17b)-17-hydroxy-3-oxo-17-prop-1-ynylestra-4,9-dien-11-yl) phenyl)(methyl)amino)ethoxy)cholan-24-oic acid inhibits the reaction [the compound results in increased expression of TAT mRNA] (PMID 15784656)
- pirfenidone promotes the reaction [the compound inhibits the reaction [Paraquat results in increased expression of TGFB1 mRNA]] (PMID 28921394)
- the compound inhibits the reaction [Paraquat results in increased expression of TGFB1 mRNA] (PMID 28921394)
- pirfenidone promotes the reaction [the compound inhibits the reaction [Paraquat results in increased expression of TIMP1 mRNA]] (PMID 28921394)
- the compound inhibits the reaction [Paraquat results in increased expression of TIMP1 mRNA] (PMID 28921394)
- [pirfenidone co-treated with the compound] inhibits the reaction [Paraquat results in increased expression of TNF mRNA] (PMID 28921394)
- the compound inhibits the reaction [Amiodarone results in increased expression of TNF protein] (PMID 34590760)
- the compound inhibits the reaction [Paraquat results in increased expression of TNF mRNA] (PMID 28921394)
- the compound inhibits the reaction [Trinitrobenzenesulfonic Acid results in increased expression of TNF protein] (PMID 22119283)

Effects on cell and tissue processes:
- the compound results in increased apoptotic DNA fragmentation, in Thymus Gland (PMID 9466323)
- montelukast inhibits the reaction [the compound results in increased bilirubin transport], in Serum (PMID 30276927)
- montelukast inhibits the reaction [[the compound results in increased bilirubin transport] which results in increased abundance of Bilirubin], in Serum (PMID 30276927)
- the compound results in increased bilirubin transport, in Serum (PMID 30276927)
- [the compound results in increased bilirubin transport] which results in increased abundance of Bilirubin, in Serum (PMID 30276927)
- montelukast inhibits the reaction [the compound results in decreased cell redox homeostasis], in Liver (PMID 30276927)
- montelukast inhibits the reaction [[the compound results in decreased cell redox homeostasis] which results in decreased abundance of Antioxidants], in Liver (PMID 30276927)
- the compound results in decreased cell redox homeostasis, in Liver (PMID 30276927)
- [the compound results in decreased cell redox homeostasis] which results in decreased abundance of Antioxidants, in Liver (PMID 30276927)
- pirfenidone promotes the reaction [the compound inhibits the reaction [Paraquat results in increased collagen biosynthetic process]], in Pulmonary Alveoli (PMID 28921394)
- pirfenidone promotes the reaction [the compound inhibits the reaction [Paraquat results in increased collagen biosynthetic process]], in Bronchioles (PMID 28921394)
- the compound promotes the reaction [pirfenidone inhibits the reaction [Paraquat results in increased collagen biosynthetic process]], in Pulmonary Alveoli (PMID 28921394)
- the compound promotes the reaction [pirfenidone inhibits the reaction [Paraquat results in increased collagen biosynthetic process]], in Bronchioles (PMID 28921394)
- the compound inhibits the reaction [Paraquat results in increased collagen fibril organization], in Pulmonary Alveoli (PMID 28921394)
- the compound inhibits the reaction [Paraquat results in increased collagen fibril organization], in Bronchioles (PMID 28921394)
- the compound inhibits the reaction [Calcimycin results in increased histamine secretion mediated by immunoglobulin], in Mast Cells, Cells, Cultured (PMID 6199955)
- the compound inhibits the reaction [p-Methoxy-N-methylphenethylamine results in increased histamine secretion mediated by immunoglobulin], in Mast Cells, Cells, Cultured (PMID 6199955)
- pirfenidone promotes the reaction [the compound inhibits the reaction [Paraquat results in increased leukocyte migration involved in inflammatory response]], in Pulmonary Alveoli (PMID 28921394)
- the compound inhibits the reaction [Paraquat results in increased leukocyte migration involved in inflammatory response], in Pulmonary Alveoli (PMID 28921394)
- the compound promotes the reaction [pirfenidone inhibits the reaction [Paraquat results in increased leukocyte migration involved in inflammatory response]], in Pulmonary Alveoli (PMID 28921394)
- [the compound co-treated with pirfenidone] inhibits the reaction [Paraquat results in increased lipid catabolic process], in Lung (PMID 28921394)
- montelukast inhibits the reaction [the compound results in increased lipid oxidation], in Liver (PMID 30276927)
- montelukast inhibits the reaction [[the compound results in increased lipid oxidation] which results in increased abundance of Malondialdehyde], in Liver (PMID 30276927)
- the compound results in increased lipid oxidation, in Liver (PMID 30276927)
- [the compound results in increased lipid oxidation] which results in increased abundance of Malondialdehyde, in Liver (PMID 30276927)
- montelukast inhibits the reaction [the compound results in increased negative regulation of mitochondrial electron transport, NADH to ubiquinone], in Liver (PMID 30276927)
- the compound results in increased negative regulation of mitochondrial electron transport, NADH to ubiquinone, in Liver (PMID 30276927)
- montelukast inhibits the reaction [the compound results in increased positive regulation of apoptotic DNA fragmentation], in Liver (PMID 30276927)
- the compound results in increased positive regulation of apoptotic DNA fragmentation, in Liver (PMID 30276927)
- montelukast inhibits the reaction [the compound results in increased positive regulation of lymphocyte chemotaxis], in Liver (PMID 30276927)
- the compound results in increased positive regulation of lymphocyte chemotaxis, in Liver (PMID 30276927)
- montelukast inhibits the reaction [the compound results in increased positive regulation of nitric oxide biosynthetic process], in Liver (PMID 30276927)
- montelukast inhibits the reaction [[the compound results in increased positive regulation of nitric oxide biosynthetic process] which results in increased abundance of Nitrogen Oxides], in Liver (PMID 30276927)
- the compound results in increased positive regulation of nitric oxide biosynthetic process, in Liver (PMID 30276927)
- [the compound results in increased positive regulation of nitric oxide biosynthetic process] which results in increased abundance of Nitrogen Oxides, in Liver (PMID 30276927)
- montelukast inhibits the reaction [the compound results in increased protein oxidation], in Liver (PMID 30276927)
- the compound promotes the reaction [pirfenidone inhibits the reaction [Paraquat results in increased protein oxidation]], in Lung (PMID 28921394)
- the compound results in increased protein oxidation, in Liver (PMID 30276927)
- [the compound co-treated with pirfenidone] inhibits the reaction [Paraquat results in decreased superoxide dismutase activity], in Lung (PMID 28921394)

Compound: Prednisolone (MeSH D011239)
